TRPV5 (Homo sapiens): relations recorded in Comparative Toxicogenomics Database
Gene-to-gene relations here were derived automatically, often by joining two papers through a shared chemical. They need not mean that one gene acts on the other.

TRPV5 catalyses a step that precedes the step catalysed by IL1A [PMID 2458983, 23968883]; MTF1 [PMID 23968883, 26529669]; PTH [PMID 15891005, 23747339]; VDR [PMID 15883634, 16048257, 23747339].
TRPV5 changes the state of A1BG [PMID 23896426, 23968883]; A2M [PMID 23896426, 23968883]; ADRB2 [PMID 11752207, 16567806, 23968883]; AFM [PMID 23896426, 23968883]; AGT [PMID 23896426, 23968883]; AHSG [PMID 23896426, 23968883]; ALB [PMID 17034863, 17274600, 23896426, 23968883]; ALDOA [PMID 14534351, 23968883]; ALG2 [PMID 18997320, 23747339, 23968883]; ALOX5 [PMID 7577949, 23747339]; ALPP [PMID 16815919, 23747339]; AMBP [PMID 23896426, 23968883]; ANXA5 [PMID 11578147, 16076491, 23747339]; AOC1 [PMID 12072962, 23747339]; APCS [PMID 23896426, 23968883]; APLP1 [PMID 23968883, 24855651]; APLP2 [PMID 23968883, 24855651]; APOA1 [PMID 23896426, 23968883]; APOA2 [PMID 23896426, 23968883]; APOA4 [PMID 23896426, 23968883]; APOB [PMID 23896426, 23968883]; APOE [PMID 23896426, 23968883]; APOL1 [PMID 23896426, 23968883]; APP [PMID 15699049, 16266835, 16325427, 16404590, 16648635, 16674922 and 4 more]; ARNT [PMID 11739637, 23968883].
TRPV5 changes the state of ASPA [PMID 17027983, 17194761, 23968883]; ATXN3 [PMID 17300980, 23968883]; AZGP1 [PMID 23896426, 23968883]; B2M [PMID 22995156, 23968883, 33857584]; BCL2L1 [PMID 10970901, 23968883]; BDKRB1 [PMID 11880373, 23968883]; BGLAP [PMID 23968883, 31756223]; BID [PMID 10970901, 16606632, 19284563, 23747339, 23968883]; C1QB [PMID 23896426, 23968883]; C1QC [PMID 23896426, 23968883]; C1R [PMID 23896426, 23968883]; C1S [PMID 23896426, 23968883]; C3 [PMID 23896426, 23968883]; C4B [PMID 23896426, 23968883]; C4BPA [PMID 23896426, 23968883]; C4BPB [PMID 23896426, 23968883]; C5 [PMID 23896426, 23968883]; C6 [PMID 23896426, 23968883]; C8A [PMID 23896426, 23968883]; C8B [PMID 23896426, 23968883]; C8G [PMID 23896426, 23968883]; CALM1 [PMID 1309948, 2457808, 2844759, 5961668, 6122609, 6218823 and 67 more]; CALML5 [PMID 23896426, 23968883]; CAPN1 [PMID 23747339, 31398423]; CASP12 [PMID 19442655, 23968883, 37300854].
TRPV5 changes the state of CASP3 [PMID 16472982, 16785314, 16799065, 16809017, 19442655, 19887557 and 22 more]; CASP7 [PMID 23968883, 37300854]; CASP9 [PMID 19442655, 23968883, 29115570]; CASR [PMID 23747339]; CCND1 [PMID 23968883, 24015267]; CCNE1 [PMID 20839231, 23968883]; CCS [PMID 15736924, 23968883]; CDH1 [PMID 16844947, 23968883]; CDK1 [PMID 20839231, 23968883]; CDK5R1 [PMID 18242949, 23747339]; CDKN1A [PMID 20839231, 23968883]; CFB [PMID 23896426, 23968883]; CFH [PMID 23896426, 23968883]; CFI [PMID 23896426, 23968883]; CLU [PMID 23896426, 23968883]; CP [PMID 17242517, 23747339, 23896426, 23968883]; CPN1 [PMID 23896426, 23968883]; CPN2 [PMID 23896426, 23968883]; CSNK2A1 [PMID 22317921, 23968883]; CTNNB1 [PMID 16844947, 23968883]; CXCL12 [PMID 23968883, 24015267]; CXCL8 [PMID 16606632, 23968883, 30635848]; DCD [PMID 23896426, 23968883]; DSG1 [PMID 23896426, 23968883]; DSP [PMID 23896426, 23968883].
TRPV5 changes the state of EEF1A1 [PMID 14534351, 23968883]; EGFR [PMID 23968883, 31468104]; ENO1 [PMID 14534351, 23968883]; EPAS1 [PMID 23968883, 35504338]; EPO [PMID 10866824, 23968883]; ESR1 [PMID 10770491, 11751618, 14640689, 21829690, 23968883, 24015267]; F11 [PMID 23896426, 23968883]; F12 [PMID 23896426, 23968883]; F13B [PMID 23896426, 23968883]; F2 [PMID 23896426, 23968883]; F5 [PMID 23896426, 23968883]; F8 [PMID 11513607, 23747339]; FCN3 [PMID 23896426, 23968883]; FGA [PMID 23896426, 23968883]; FN1 [PMID 23896426, 23968883]; FOS [PMID 23968883, 24015267]; FTL [PMID 16790936, 23968883]; GABBR1 [PMID 15627515, 23747339]; GABBR2 [PMID 15627515, 23747339]; GAPDH [PMID 14534351, 23968883]; GAST [PMID 9277405, 23747339]; GC [PMID 23896426, 23968883]; GCLC [PMID 23968883]; GH1 [PMID 12915731, 23968883]; GLRA1 [PMID 16842826, 23968883].
TRPV5 changes the state of GSN [PMID 23896426, 23968883]; HBA1 [PMID 23896426, 23968883]; HBA2 [PMID 23896426, 23968883]; HBB [PMID 23896426, 23968883]; HBEGF [PMID 12972402, 23968883]; HDAC1 [PMID 16439135, 23968883]; HDAC4 [PMID 16439135, 23968883]; HDAC8 [PMID 16681389, 23968883]; HIF1A [PMID 10866824, 11739637, 23968883, 35504338]; HMOX1 [PMID 17244614, 23968883]; HP [PMID 23896426, 23968883]; HPR [PMID 23896426, 23968883]; HPX [PMID 23896426, 23968883]; HRG [PMID 23896426, 23968883]; HRNR [PMID 23896426, 23968883]; HSF1 [PMID 16460681, 17244614, 23968883]; HSPA1A [PMID 16460681, 17244614, 23968883]; ICAM1 [PMID 16606632, 23968883]; IFNG [PMID 17150331, 23968883]; IGF1 [PMID 9648927, 23968883]; IGF1R [PMID 9648927, 23968883]; IGF2 [PMID 9648927, 23968883]; IGFALS [PMID 23896426, 23968883]; IGH [PMID 23896426, 23968883]; IGHA1 [PMID 23896426, 23968883].
TRPV5 changes the state of IGHG1 [PMID 23896426, 23968883]; IGHG4 [PMID 23896426, 23968883]; IGHM [PMID 23896426, 23968883]; IGK [PMID 23896426, 23968883]; IGKV1-17 [PMID 23896426, 23968883]; IGKV3-20 [PMID 23896426, 23968883]; IGKV3D-15 [PMID 23896426, 23968883]; IGL [PMID 23896426, 23968883]; IGLV3-21 [PMID 23896426, 23968883]; IKBKB [PMID 17029595, 23968883]; IL10 [PMID 17150331, 23968883, 36094808]; IL18 [PMID 23968883, 34510229]; IL1B [PMID 2107032, 8980878, 9368606, 21320518, 23747339, 23968883 and 1 more]; IL2 [PMID 21320518, 23747339, 23968883, 36094808]; IL3 [PMID 1530641, 23968883]; IL4 [PMID 23968883, 36094808]; IL6 [PMID 16606632, 21172416, 23968883]; IL6ST [PMID 16606632, 23968883]; INS [PMID 16362452, 16969698, 23968883, 31555879]; ITGB1BP2 [PMID 23184943, 23747339]; ITIH1 [PMID 16768462, 23747339, 23896426, 23968883]; ITIH2 [PMID 16768462, 23747339, 23896426, 23968883]; ITIH3 [PMID 23896426, 23968883]; ITIH4 [PMID 23896426, 23968883]; JCHAIN [PMID 23896426, 23968883].
TRPV5 changes the state of JUN [PMID 23968883, 24015267]; JUP [PMID 23896426, 23968883]; KLK3 [PMID 17253189, 23968883]; KLKB1 [PMID 23896426, 23968883]; KNG1 [PMID 23896426, 23968883]; KRT1 [PMID 23896426, 23968883]; KRT10 [PMID 23896426, 23968883]; KRT14 [PMID 23896426, 23968883]; KRT16 [PMID 23896426, 23968883]; KRT17 [PMID 23896426, 23968883]; KRT2 [PMID 23896426, 23968883]; KRT5 [PMID 23896426, 23968883]; KRT6A [PMID 23896426, 23968883]; KRT6B [PMID 23896426, 23968883]; KRT6C [PMID 23896426, 23968883]; KRT78 [PMID 23896426, 23968883]; KRT9 [PMID 23896426, 23968883]; LATS1 [PMID 23968883, 35027733]; LATS2 [PMID 23968883, 35027733]; LBP [PMID 23896426, 23968883]; LRG1 [PMID 23896426, 23968883]; MARCO [PMID 18836211, 23747339]; MDM2 [PMID 16965791, 23968883]; MDM4 [PMID 16965791, 23968883]; MGMT [PMID 12549918, 12974631, 23968883].
TRPV5 changes the state of MGP [PMID 18369157, 23747339]; MID1 [PMID 16529770, 23968883]; MMP2 [PMID 22314268, 23747339, 23968883, 31468104]; MMP3 [PMID 12972402, 23968883]; MMP9 [PMID 16606632, 17137715, 20049202, 22314268, 22626610, 23747339 and 2 more]; MST1 [PMID 23896426, 23968883]; MT1A [PMID 8924612, 10548558, 20329713, 22242602, 23968883]; MT2A [PMID 1459136, 11087412, 15698955, 16460681, 17224279, 21883094 and 1 more]; MT3 [PMID 11087412, 11994011, 12081484, 12220637, 12405537, 12911326 and 9 more]; MTF1 [PMID 1459136, 16460681, 21883094, 22057392, 23968883, 28507149]; MYC [PMID 23968883, 24015267]; NFKBIA [PMID 17029595, 23968883]; NME1 [PMID 14534351, 23968883]; NR3C1 [PMID 2298732, 23968883]; OCLN [PMID 11054866, 23747339]; OGG1 [PMID 15760895, 23968883]; ORM1 [PMID 23896426, 23968883]; ORM2 [PMID 23896426, 23968883]; P4HB [PMID 14534351, 23968883]; PARP1 [PMID 15966574, 16472982, 16785314, 16799065, 19433269, 23377617 and 13 more]; PCDH19 [PMID 18469813, 23747339]; PDIA3 [PMID 14534351, 23968883]; PGLYRP2 [PMID 14506276, 23896426, 23968883]; PIP [PMID 23896426, 23968883]; PLG [PMID 23896426, 23968883].
TRPV5 changes the state of PON1 [PMID 23896426, 23968883]; PPBP [PMID 23896426, 23968883]; PRDX1 [PMID 14534351, 23968883]; PRL [PMID 6197504, 23747339]; PRLR [PMID 6197504, 12915731, 23747339, 23968883]; PSPH [PMID 14534351, 23968883]; PTK2 [PMID 10640419, 11054866, 12107073, 15254339, 15966574, 16478757 and 24 more]; PZP [PMID 23896426, 23968883]; RYR1 [PMID 15381065, 15628869, 23747339]; S100A13 [PMID 16766622, 23747339]; S100A2 [PMID 17050004, 17239974, 23747339, 23968883]; S100A7 [PMID 23896426, 23968883]; S100A8 [PMID 17050004, 23747339, 23968883]; S100A9 [PMID 17050004, 23747339, 23968883]; SELENOP [PMID 23896426, 23968883]; SEMG1 [PMID 16582407, 23968883]; SEMG2 [PMID 17253189, 23968883]; SERPINA1 [PMID 23896426, 23968883]; SERPINA3 [PMID 23896426, 23968883]; SERPINA4 [PMID 23896426, 23968883]; SERPINA5 [PMID 17253189, 23896426, 23968883]; SERPINA6 [PMID 23896426, 23968883]; SERPIND1 [PMID 23896426, 23968883]; SERPINE1 [PMID 23968883, 33952801]; SERPING1 [PMID 23896426, 23968883].
TRPV5 changes the state of SHBG [PMID 23896426, 23968883]; SIVA1 [PMID 16683188, 23968883]; SLC15A1 [PMID 21712612, 23968883]; SLC39A7 [PMID 22317921, 23968883]; SLC5A1 [PMID 20073493, 23968883]; SLC6A4 [PMID 16272152, 23968883]; SOD1 [PMID 16440303, 16583143, 17888947, 19325915, 23747339, 23968883 and 1 more]; SP1 [PMID 15760895, 20073493, 23968883, 24015267]; SRC [PMID 23968883, 31468104]; SUGT1 [PMID 23184943, 23747339]; TF [PMID 17034863, 23896426, 23968883]; TJP1 [PMID 11054866, 23747339]; TNF [PMID 2107032, 8980878, 20105457, 22171008, 23968883, 34510229 and 1 more]; TNFAIP3 [PMID 21035309, 23968883]; TNFAIP6 [PMID 16768462, 23747339]; TNNC1 [PMID 1309948, 2457808, 2844759, 5961668, 6218823, 8107964 and 52 more]; TP53 [PMID 10531375, 16768444, 16909841, 17327663, 23968883, 35504338]; TP73 [PMID 17170001, 23968883]; TPI1 [PMID 14534351, 23968883]; TRAF1 [PMID 21035309, 23968883]; TTR [PMID 17630783, 23896426, 23968883]; TUFM [PMID 14534351, 23968883]; UMOD [PMID 23747339, 35263610]; VEGFA [PMID 16606632, 21425301, 23968883]; VTN [PMID 23896426, 23968883].
TRPV5 changes the state of WNT5A [PMID 23747339, 24658506]; XAF1 [PMID 23968883, 28507149]; XPA [PMID 10783332, 15265038, 17512921, 23968883, 28552776].
TRPV5 is affected by 3,3',4,4',5-pentachlorobiphenyl [PMID 31820026]; Cuprizon [PMID 34122009]; Resveratrol [PMID 23557933]; aflatoxin B1 [PMID 27818125]; benzo[a]pyrene [PMID 27901495]; calciol [PMID 31820026]; haloperidol [PMID 34122009]; sodium arsenite [PMID 34032870, 37682722].